Homologous recombination
Organism: Drosophila melanogaster. WikiPathways WP1205.
This pathway was inferred from Homo sapiens pathway WP186(r29610)] with a 50% conversion rate.
Classified as: homologous recombination pathway of double-strand break repair

Homologous recombination, also known as general recombination, is a type of genetic recombination in which nucleotide sequences are exchanged between two similar or identical strands of DNA.

Source: Wikipedia

How the pathway is wired (the order is not curated; it follows the arrows of the diagram):
1. RAD52 is linked to BRCA2
2. Strand invasion -> okr

Also drawn, without a connecting line: (POLD3, POLD4, DNApol-delta, CG12018 (PolD2)); (nbs, mre11, rad50); tefu; RPA1 ?; spn-A; BRCA2; RAD52; okr

Members (10): PolD3, spn-A, Brca2, nbs, tefu, okr, mre11, DNApol-delta, PolD2, rad50

Diagram labels: Damaged chromatid; Sister chromatid; MRN complex
References:
- Bruce Alberts et al. (2002) Molecular Biology of the Cell, 4th edition http://www.ncbi.nlm.nih.gov/bookshelf/br.fcgi?book=mboc4&part=A747#A845.